Leucine Stimulation on Insulin Signaling
Source: PathBank, through Pathway Commons. Organism: Homo sapiens.
The pairs below are inferred automatically from reactions and complexes. Any citations are for those, not for the pair itself.

Network:
- SLC7A5 controls transport of the chemical L-leucine [PMID 12634921, 14770309, 14770310, 19035290].
- Found in complexes with one another: IRS1, IRS2, PIK3CG, PIK3R6 [PMID 10358071, 14681455, 20379207, 24587488].

Genes (5): IRS1, IRS2, PIK3CG, PIK3R6, SLC7A5
Small molecules (1): L-leucine